Left side:
- dodecan-1-ol: CHEBI:28878; formula C12H26O, charge 0; SMILES CCCCCCCCCCCCO
- 1-hexadecanoylglycerone 3-phosphate [1-palmitoylglycerone 3-phosphate(2−)]: CHEBI:58303; formula C19H35O7P, charge -2; SMILES CCCCCCCCCCCCCCCC(=O)OCC(=O)COP(=O)([O-])[O-]
Right side:
- 1-O-dodecylglycerone 3-phosphate [1-dodecylglycerone 3-phosphate(2−)]: CHEBI:77466; formula C15H29O6P, charge -2; SMILES CCCCCCCCCCCCOCC(=O)COP(=O)([O-])[O-]
- hexadecanoate: CHEBI:7896; formula C16H31O2, charge -1; SMILES CCCCCCCCCCCCCCCC(=O)[O-]
- H(+) [hydron]: CHEBI:15378; formula H, charge 1; SMILES [H+]
Reaction SMILES (left to right): CCCCCCCCCCCCO.CCCCCCCCCCCCCCCC(=O)OCC(=O)COP(=O)([O-])[O-]>>CCCCCCCCCCCCOCC(=O)COP(=O)([O-])[O-].CCCCCCCCCCCCCCCC(=O)[O-].[H+]
Status: approved, chemically balanced.

Literature: PMID:7030211

These participants make up RHEA:40683: dodecan-1-ol + 1-hexadecanoylglycerone 3-phosphate = 1-O-dodecylglycerone 3-phosphate + hexadecanoate + H(+)
